Arsenic (part 13 of 41)
Homo sapiens, Comparative Toxicogenomics Database, MeSH D001151

- [[sodium arsenite results in increased abundance of Arsenic] co-treated with [manganese chloride results in increased abundance of Manganese]] results in increased expression of ESS2 mRNA (PMID 39836092)
- [sodium arsenite results in increased abundance of Arsenic] which results in increased expression of ESS2 mRNA (PMID 39836092)
- [[sodium arsenite results in increased abundance of Arsenic] co-treated with [manganese chloride results in increased abundance of Manganese]] results in decreased expression of ESYT1 mRNA (PMID 39836092)
- [sodium arsenite results in increased abundance of Arsenic] which results in decreased expression of ESYT1 mRNA (PMID 39836092)
- [[sodium arsenite results in increased abundance of Arsenic] co-treated with [manganese chloride results in increased abundance of Manganese]] results in decreased expression of ETAA1 mRNA (PMID 39836092)
- [sodium arsenite results in increased abundance of Arsenic] which results in decreased expression of ETAA1 mRNA (PMID 39836092)
- [[sodium arsenite results in increased abundance of Arsenic] co-treated with [manganese chloride results in increased abundance of Manganese]] results in increased expression of ETF1 mRNA (PMID 39836092)
- [sodium arsenite results in increased abundance of Arsenic] which results in increased expression of ETF1 mRNA (PMID 39836092)
- [sodium arsenate results in increased abundance of Arsenic] which results in decreased expression of ETFB mRNA (PMID 32525701)
- [sodium arsenate results in increased abundance of Arsenic] which results in decreased expression of ETFDH mRNA (PMID 32525701)
- [[sodium arsenite results in increased abundance of Arsenic] co-treated with [manganese chloride results in increased abundance of Manganese]] results in decreased expression of ETHE1 mRNA (PMID 39836092)
- [sodium arsenite results in increased abundance of Arsenic] which results in decreased expression of ETHE1 mRNA (PMID 39836092)
- [sodium arsenate results in increased abundance of Arsenic] which results in increased expression of ETS1 mRNA (PMID 32525701)
- [[sodium arsenite results in increased abundance of Arsenic] co-treated with [manganese chloride results in increased abundance of Manganese]] results in increased expression of ETS2 mRNA (PMID 39836092)
- [[sodium arsenite results in increased abundance of Arsenic] co-treated with [manganese chloride results in increased abundance of Manganese]] results in increased expression of ETV3 mRNA (PMID 39836092)
- [[sodium arsenite results in increased abundance of Arsenic] co-treated with [manganese chloride results in increased abundance of Manganese]] results in increased expression of ETV5 mRNA (PMID 39836092)
- [sodium arsenite results in increased abundance of Arsenic] which results in increased expression of ETV5 mRNA (PMID 39836092)
- [[sodium arsenite results in increased abundance of Arsenic] co-treated with [manganese chloride results in increased abundance of Manganese]] results in decreased expression of ETV6 mRNA (PMID 39836092)
- [[sodium arsenite results in increased abundance of Arsenic] co-treated with [manganese chloride results in increased abundance of Manganese]] results in decreased expression of EVL mRNA (PMID 39836092)
- [sodium arsenite results in increased abundance of Arsenic] which results in decreased expression of EVL mRNA (PMID 39836092)
- [sodium arsenite results in increased abundance of Arsenic] which results in decreased expression of EXOC6 mRNA (PMID 39836092)
- [[sodium arsenite results in increased abundance of Arsenic] co-treated with [manganese chloride results in increased abundance of Manganese]] results in decreased expression of EXOC6B mRNA (PMID 39836092)
- [sodium arsenite results in increased abundance of Arsenic] which results in decreased expression of EXOC6B mRNA (PMID 39836092)
- [sodium arsenite results in increased abundance of Arsenic] which results in increased expression of EXOC7 mRNA (PMID 39836092)
- [[sodium arsenite results in increased abundance of Arsenic] co-treated with [manganese chloride results in increased abundance of Manganese]] results in increased expression of EXOC8 mRNA (PMID 39836092)
- [sodium arsenite results in increased abundance of Arsenic] which results in increased expression of EXOC8 mRNA (PMID 39836092)
- [[sodium arsenite results in increased abundance of Arsenic] co-treated with [manganese chloride results in increased abundance of Manganese]] results in increased expression of EXOSC5 mRNA (PMID 39836092)
- [[sodium arsenite results in increased abundance of Arsenic] co-treated with [manganese chloride results in increased abundance of Manganese]] results in increased expression of EXOSC6 mRNA (PMID 39836092)
- [sodium arsenite results in increased abundance of Arsenic] which results in decreased expression of EXOSC7 mRNA (PMID 39836092)
- [sodium arsenite results in increased abundance of Arsenic] which results in decreased expression of EXPH5 mRNA (PMID 39836092)
- [[sodium arsenite results in increased abundance of Arsenic] co-treated with [manganese chloride results in increased abundance of Manganese]] results in increased expression of EYA3 mRNA (PMID 39836092)
- [[sodium arsenite results in increased abundance of Arsenic] co-treated with [manganese chloride results in increased abundance of Manganese]] results in decreased expression of EZH1 mRNA (PMID 39836092)
- [sodium arsenite results in increased abundance of Arsenic] which results in decreased expression of EZH1 mRNA (PMID 39836092)
- Acetylcysteine inhibits the reaction [Arsenic analog results in increased phosphorylation of EZH2 protein] (PMID 24582688)
- Arsenic analog results in increased phosphorylation of and affects the localization of EZH2 protein (PMID 24582688)
- [[sodium arsenite results in increased abundance of Arsenic] co-treated with [manganese chloride results in increased abundance of Manganese]] results in decreased expression of EZH2 mRNA (PMID 39836092)
- [[sodium arsenite results in increased abundance of Arsenic] co-treated with [manganese chloride results in increased abundance of Manganese]] results in decreased expression of F11R mRNA (PMID 39836092)
- [sodium arsenite results in increased abundance of Arsenic] which results in decreased expression of F11R mRNA (PMID 39836092)
- [sodium arsenate results in increased abundance of Arsenic] which results in increased expression of F2R mRNA (PMID 32525701)
- [sodium arsenite results in increased abundance of Arsenic] which results in decreased expression of F2R mRNA (PMID 39836092)
- [[sodium arsenite results in increased abundance of Arsenic] co-treated with [manganese chloride results in increased abundance of Manganese]] results in increased expression of F2RL2 mRNA (PMID 39836092)
- [sodium arsenite results in increased abundance of Arsenic] which results in increased expression of F2RL2 mRNA (PMID 39836092)
- [sodium arsenite results in increased abundance of Arsenic] which results in increased expression of F8A3 mRNA (PMID 39836092)
- [sodium arsenite results in increased abundance of Arsenic] which results in decreased expression of FABP4 mRNA (PMID 36989998)
- [sodium arsenite results in increased abundance of Arsenic] which results in decreased expression of FABP4 protein (PMID 36989998)
- [sodium arsenate results in increased abundance of Arsenic] which results in decreased expression of FABP5 mRNA (PMID 32525701)
- [sodium arsenate results in increased abundance of Arsenic] which results in decreased expression of FABP5P1 mRNA (PMID 32525701)
- [sodium arsenate results in increased abundance of Arsenic] which results in decreased expression of FABP5P2 mRNA (PMID 32525701)
- [sodium arsenate results in increased abundance of Arsenic] which results in decreased expression of FABP5P9 mRNA (PMID 32525701)
- [sodium arsenate results in increased abundance of Arsenic] which results in increased expression of FADS1 mRNA (PMID 32525701)
- [[sodium arsenite results in increased abundance of Arsenic] co-treated with [manganese chloride results in increased abundance of Manganese]] results in decreased expression of FADS2 mRNA (PMID 39836092)
- [sodium arsenite results in increased abundance of Arsenic] which results in decreased expression of FADS2 mRNA (PMID 39836092)
- [[sodium arsenite results in increased abundance of Arsenic] co-treated with [manganese chloride results in increased abundance of Manganese]] results in increased expression of FADS3 mRNA (PMID 39836092)
- [sodium arsenite results in increased abundance of Arsenic] which results in increased expression of FADS3 mRNA (PMID 39836092)
- [[sodium arsenite results in increased abundance of Arsenic] co-treated with [manganese chloride results in increased abundance of Manganese]] results in increased expression of FAH mRNA (PMID 39836092)
- [sodium arsenite results in increased abundance of Arsenic] which results in increased expression of FAH mRNA (PMID 39836092)
- [sodium arsenite results in increased abundance of Arsenic] which results in increased expression of FAM110A mRNA (PMID 39836092)
- [[sodium arsenite results in increased abundance of Arsenic] co-treated with [manganese chloride results in increased abundance of Manganese]] results in decreased expression of FAM111B mRNA (PMID 39836092)
- [sodium arsenite results in increased abundance of Arsenic] which results in decreased expression of FAM111B mRNA (PMID 39836092)
- [sodium arsenite results in increased abundance of Arsenic] which results in increased expression of FAM117B mRNA (PMID 39836092)
- [[sodium arsenite results in increased abundance of Arsenic] co-treated with [manganese chloride results in increased abundance of Manganese]] results in increased expression of FAM118A mRNA (PMID 39836092)
- [sodium arsenite results in increased abundance of Arsenic] which results in increased expression of FAM118A mRNA (PMID 39836092)
- [[sodium arsenite results in increased abundance of Arsenic] co-treated with [manganese chloride results in increased abundance of Manganese]] results in decreased expression of FAM13B mRNA (PMID 39836092)
- [sodium arsenite results in increased abundance of Arsenic] which results in increased expression of FAM162A mRNA (PMID 39836092)
- [[sodium arsenite results in increased abundance of Arsenic] co-treated with [manganese chloride results in increased abundance of Manganese]] results in decreased expression of FAM171A2 mRNA (PMID 39836092)
- [[sodium arsenite results in increased abundance of Arsenic] co-treated with [manganese chloride results in increased abundance of Manganese]] results in increased expression of FAM174A mRNA (PMID 39836092)
- [sodium arsenite results in increased abundance of Arsenic] which results in increased expression of FAM174A mRNA (PMID 39836092)
- [[sodium arsenite results in increased abundance of Arsenic] co-treated with [manganese chloride results in increased abundance of Manganese]] results in increased expression of FAM174C mRNA (PMID 39836092)
- [sodium arsenite results in increased abundance of Arsenic] which results in decreased expression of FAM177A1 mRNA (PMID 39836092)
- [[sodium arsenite results in increased abundance of Arsenic] co-treated with [manganese chloride results in increased abundance of Manganese]] results in decreased expression of FAM185A mRNA (PMID 39836092)
- [sodium arsenite results in increased abundance of Arsenic] which results in decreased expression of FAM185A mRNA (PMID 39836092)
- [[sodium arsenite results in increased abundance of Arsenic] co-treated with [manganese chloride results in increased abundance of Manganese]] results in decreased expression of FAM200B mRNA (PMID 39836092)
- [sodium arsenite results in increased abundance of Arsenic] which results in decreased expression of FAM200B mRNA (PMID 39836092)
- [[sodium arsenite results in increased abundance of Arsenic] co-treated with [manganese chloride results in increased abundance of Manganese]] results in increased expression of FAM204A mRNA (PMID 39836092)
- [sodium arsenite results in increased abundance of Arsenic] which results in increased expression of FAM204A mRNA (PMID 39836092)
- [sodium arsenate results in increased abundance of Arsenic] which results in increased expression of FAM210A mRNA (PMID 32525701)
- [[sodium arsenite results in increased abundance of Arsenic] co-treated with [manganese chloride results in increased abundance of Manganese]] results in increased expression of FAM210A mRNA (PMID 39836092)
- [sodium arsenite results in increased abundance of Arsenic] which results in decreased expression of FAM210B mRNA (PMID 39836092)
- [sodium arsenite results in increased abundance of Arsenic] which results in increased expression of FAM216A mRNA (PMID 39836092)
- [[sodium arsenite results in increased abundance of Arsenic] co-treated with [manganese chloride results in increased abundance of Manganese]] results in increased expression of FAM219A mRNA (PMID 39836092)
- [sodium arsenite results in increased abundance of Arsenic] which results in increased expression of FAM219A mRNA (PMID 39836092)
- [[sodium arsenite results in increased abundance of Arsenic] co-treated with [manganese chloride results in increased abundance of Manganese]] results in increased expression of FAM229B mRNA (PMID 39836092)
- [sodium arsenate results in increased abundance of Arsenic] which results in decreased expression of FAM25A mRNA (PMID 32525701)
- [sodium arsenite results in increased abundance of Arsenic] which results in decreased expression of FAM25A mRNA (PMID 39836092)
- [sodium arsenate results in increased abundance of Arsenic] which results in decreased expression of FAM25EP mRNA (PMID 32525701)
- [sodium arsenate results in increased abundance of Arsenic] which results in decreased expression of FAM43A mRNA (PMID 32525701)
- [sodium arsenate results in increased abundance of Arsenic] which results in increased expression of FAM72B mRNA (PMID 32525701)
- [sodium arsenite results in increased abundance of Arsenic] which results in increased expression of FAM72B mRNA (PMID 39836092)
- [sodium arsenite results in increased abundance of Arsenic] which results in decreased expression of FAM76B mRNA (PMID 39836092)
- [sodium arsenate results in increased abundance of Arsenic] which results in decreased expression of FAM83C mRNA (PMID 32525701)
- [[sodium arsenite results in increased abundance of Arsenic] co-treated with [manganese chloride results in increased abundance of Manganese]] results in increased expression of FAM83G mRNA (PMID 39836092)
- [sodium arsenite results in increased abundance of Arsenic] which results in increased expression of FAM83G mRNA (PMID 39836092)
- [sodium arsenate results in increased abundance of Arsenic] which results in decreased expression of FAM86C1P mRNA (PMID 32525701)
- [[sodium arsenite results in increased abundance of Arsenic] co-treated with [manganese chloride results in increased abundance of Manganese]] results in increased expression of FAM98A mRNA (PMID 39836092)
- [sodium arsenite results in increased abundance of Arsenic] which results in increased expression of FAM98A mRNA (PMID 39836092)
- [sodium arsenite results in increased abundance of Arsenic] which results in increased expression of FAM98B mRNA (PMID 39836092)
- [[sodium arsenite results in increased abundance of Arsenic] co-treated with [manganese chloride results in increased abundance of Manganese]] results in decreased expression of FANCA mRNA (PMID 39836092)
- [sodium arsenite results in increased abundance of Arsenic] which results in decreased expression of FANCA mRNA (PMID 39836092)
- [[sodium arsenite results in increased abundance of Arsenic] co-treated with [manganese chloride results in increased abundance of Manganese]] results in decreased expression of FANCB mRNA (PMID 39836092)
- [sodium arsenite results in increased abundance of Arsenic] which results in decreased expression of FANCB mRNA (PMID 39836092)
- [sodium arsenite results in increased abundance of Arsenic] which results in decreased expression of FANCC mRNA (PMID 39836092)
- Arsenic affects the expression of and affects the localization of FANCD2 protein (PMID 32920123)
- [[sodium arsenite results in increased abundance of Arsenic] co-treated with [manganese chloride results in increased abundance of Manganese]] results in increased expression of FANCF mRNA (PMID 39836092)
- [sodium arsenite results in increased abundance of Arsenic] which results in increased expression of FANCF mRNA (PMID 39836092)
- [[sodium arsenite results in increased abundance of Arsenic] co-treated with [manganese chloride results in increased abundance of Manganese]] results in decreased expression of FANCI mRNA (PMID 39836092)
- [sodium arsenite results in increased abundance of Arsenic] which results in decreased expression of FANCI mRNA (PMID 39836092)
- [[sodium arsenite results in increased abundance of Arsenic] co-treated with [manganese chloride results in increased abundance of Manganese]] results in decreased expression of FANCL mRNA (PMID 39836092)
- [sodium arsenite results in increased abundance of Arsenic] which results in decreased expression of FANCL mRNA (PMID 39836092)
- [Palmitic Acid co-treated with Arsenic] affects the expression of FAS mRNA (PMID 33736254)
- [Arsenic co-treated with Fluorides] results in decreased expression of FASLG mRNA (PMID 19962721)
- [[sodium arsenite results in increased abundance of Arsenic] co-treated with [manganese chloride results in increased abundance of Manganese]] results in decreased expression of FASN mRNA (PMID 39836092)
- [sodium arsenite results in increased abundance of Arsenic] which results in decreased expression of FASN mRNA (PMID 39836092)
- [sodium arsenite results in increased abundance of Arsenic] which results in increased expression of FASTKD1 mRNA (PMID 39836092)
- [[sodium arsenite results in increased abundance of Arsenic] co-treated with [manganese chloride results in increased abundance of Manganese]] results in increased expression of FASTKD3 mRNA (PMID 39836092)
- [sodium arsenite results in increased abundance of Arsenic] which results in increased expression of FASTKD3 mRNA (PMID 39836092)
- [[sodium arsenite results in increased abundance of Arsenic] co-treated with [manganese chloride results in increased abundance of Manganese]] results in decreased expression of FAT1 mRNA (PMID 39836092)
- [sodium arsenite results in increased abundance of Arsenic] which results in decreased expression of FAT1 mRNA (PMID 39836092)
- [[sodium arsenite results in increased abundance of Arsenic] co-treated with [manganese chloride results in increased abundance of Manganese]] results in decreased expression of FAT4 mRNA (PMID 39836092)
- [sodium arsenite results in increased abundance of Arsenic] which results in increased expression of FAU mRNA (PMID 39836092)
- [[sodium arsenite results in increased abundance of Arsenic] co-treated with [manganese chloride results in increased abundance of Manganese]] results in increased expression of FAXC mRNA (PMID 39836092)
- [sodium arsenite results in increased abundance of Arsenic] which results in increased expression of FAXC mRNA (PMID 39836092)
- [sodium arsenite results in increased abundance of Arsenic] which results in decreased expression of FAXDC2 mRNA (PMID 39836092)
- [[sodium arsenite results in increased abundance of Arsenic] co-treated with [manganese chloride results in increased abundance of Manganese]] results in decreased expression of FBH1 mRNA (PMID 39836092)
- [sodium arsenite results in increased abundance of Arsenic] which results in decreased expression of FBH1 mRNA (PMID 39836092)
- [sodium arsenite results in increased abundance of Arsenic] which results in increased expression of FBL mRNA (PMID 39836092)
- [sodium arsenite results in increased abundance of Arsenic] which results in decreased expression of FBLN1 mRNA (PMID 39836092)
- [sodium arsenate results in increased abundance of Arsenic] which results in decreased expression of FBLN2 mRNA (PMID 32525701)
- [[sodium arsenite results in increased abundance of Arsenic] co-treated with [manganese chloride results in increased abundance of Manganese]] results in decreased expression of FBN1 mRNA (PMID 39836092)
- [sodium arsenite results in increased abundance of Arsenic] which results in decreased expression of FBN1 mRNA (PMID 39836092)
- [[sodium arsenite results in increased abundance of Arsenic] co-treated with [manganese chloride results in increased abundance of Manganese]] results in decreased expression of FBN2 mRNA (PMID 39836092)
- [sodium arsenite results in increased abundance of Arsenic] which results in decreased expression of FBN2 mRNA (PMID 39836092)
- [[sodium arsenite results in increased abundance of Arsenic] co-treated with [manganese chloride results in increased abundance of Manganese]] results in decreased expression of FBXL2 mRNA (PMID 39836092)
- [sodium arsenite results in increased abundance of Arsenic] which results in decreased expression of FBXL20 mRNA (PMID 39836092)
- [[sodium arsenite results in increased abundance of Arsenic] co-treated with [manganese chloride results in increased abundance of Manganese]] results in decreased expression of FBXL4 mRNA (PMID 39836092)
- [sodium arsenite results in increased abundance of Arsenic] which results in decreased expression of FBXL4 mRNA (PMID 39836092)
- [[sodium arsenite results in increased abundance of Arsenic] co-treated with [manganese chloride results in increased abundance of Manganese]] results in increased expression of FBXL5 mRNA (PMID 39836092)
- [sodium arsenite results in increased abundance of Arsenic] which results in increased expression of FBXL5 mRNA (PMID 39836092)
- [sodium arsenite results in increased abundance of Arsenic] which results in decreased expression of FBXL7 mRNA (PMID 39836092)
- [sodium arsenite results in increased abundance of Arsenic] which results in decreased expression of FBXO10 mRNA (PMID 39836092)
- [sodium arsenite results in increased abundance of Arsenic] which results in decreased expression of FBXO11 mRNA (PMID 39836092)
- [sodium arsenite results in increased abundance of Arsenic] which results in increased expression of FBXO28 mRNA (PMID 39836092)
- [sodium arsenate results in increased abundance of Arsenic] which results in decreased expression of FBXO3 mRNA (PMID 32525701)
- [[sodium arsenite results in increased abundance of Arsenic] co-treated with [manganese chloride results in increased abundance of Manganese]] results in increased expression of FBXO3 mRNA (PMID 39836092)
- [sodium arsenite results in increased abundance of Arsenic] which results in increased expression of FBXO3 mRNA (PMID 39836092)
- [[sodium arsenite results in increased abundance of Arsenic] co-treated with [manganese chloride results in increased abundance of Manganese]] results in increased expression of FBXO30 mRNA (PMID 39836092)
- [sodium arsenite results in increased abundance of Arsenic] which results in increased expression of FBXO30 mRNA (PMID 39836092)
- [sodium arsenate results in increased abundance of Arsenic] which results in increased expression of FBXO32 mRNA (PMID 32525701)
- [[sodium arsenite results in increased abundance of Arsenic] co-treated with [manganese chloride results in increased abundance of Manganese]] results in decreased expression of FBXO36 mRNA (PMID 39836092)
- [sodium arsenite results in increased abundance of Arsenic] which results in decreased expression of FBXO36 mRNA (PMID 39836092)
- [sodium arsenate results in increased abundance of Arsenic] which results in decreased expression of FBXO4 mRNA (PMID 32525701)
- [[sodium arsenite results in increased abundance of Arsenic] co-treated with [manganese chloride results in increased abundance of Manganese]] results in decreased expression of FBXO4 mRNA (PMID 39836092)
- [sodium arsenite results in increased abundance of Arsenic] which results in decreased expression of FBXO4 mRNA (PMID 39836092)
- [[sodium arsenite results in increased abundance of Arsenic] co-treated with [manganese chloride results in increased abundance of Manganese]] results in decreased expression of FBXO42 mRNA (PMID 39836092)
- [sodium arsenite results in increased abundance of Arsenic] which results in decreased expression of FBXO42 mRNA (PMID 39836092)
- [[sodium arsenite results in increased abundance of Arsenic] co-treated with [manganese chloride results in increased abundance of Manganese]] results in increased expression of FBXO46 mRNA (PMID 39836092)
- [[sodium arsenite results in increased abundance of Arsenic] co-treated with [manganese chloride results in increased abundance of Manganese]] results in decreased expression of FBXW5 mRNA (PMID 39836092)
- [sodium arsenite results in increased abundance of Arsenic] which results in decreased expression of FBXW5 mRNA (PMID 39836092)
- [sodium arsenite results in increased abundance of Arsenic] which results in increased expression of FCHSD1 mRNA (PMID 39836092)
- [sodium arsenite results in increased abundance of Arsenic] which results in decreased expression of FDFT1 mRNA (PMID 39836092)
- [sodium arsenite results in increased abundance of Arsenic] which results in decreased expression of FDPS mRNA (PMID 39836092)
- [[sodium arsenite results in increased abundance of Arsenic] co-treated with [manganese chloride results in increased abundance of Manganese]] results in decreased expression of FDXR mRNA (PMID 39836092)
- [[sodium arsenite results in increased abundance of Arsenic] co-treated with [manganese chloride results in increased abundance of Manganese]] results in decreased expression of FEN1 mRNA (PMID 39836092)
- [sodium arsenite results in increased abundance of Arsenic] which results in decreased expression of FEN1 mRNA (PMID 39836092)
- [[sodium arsenite results in increased abundance of Arsenic] co-treated with [manganese chloride results in increased abundance of Manganese]] results in increased expression of FERMT1 mRNA (PMID 39836092)
- [[sodium arsenite results in increased abundance of Arsenic] co-treated with [manganese chloride results in increased abundance of Manganese]] results in increased expression of FERRY3 mRNA (PMID 39836092)
- [sodium arsenite results in increased abundance of Arsenic] which results in increased expression of FERRY3 mRNA (PMID 39836092)
- [sodium arsenate results in increased abundance of Arsenic] which results in decreased expression of FETUB mRNA (PMID 32525701)
- FEZ1 mRNA results in increased susceptibility to Arsenic (PMID 17976673)
- [sodium arsenate results in increased abundance of Arsenic] which results in decreased expression of FGD2 mRNA (PMID 32525701)
- [[sodium arsenite results in increased abundance of Arsenic] co-treated with [manganese chloride results in increased abundance of Manganese]] results in increased expression of FGD4 mRNA (PMID 39836092)
- [sodium arsenite results in increased abundance of Arsenic] which results in increased expression of FGD4 mRNA (PMID 39836092)
- [Arsenic co-treated with Estradiol] results in increased expression of FGF11 mRNA (PMID 33047385)
- [[sodium arsenite results in increased abundance of Arsenic] co-treated with [manganese chloride results in increased abundance of Manganese]] results in increased expression of FGF5 mRNA (PMID 39836092)
- [sodium arsenite results in increased abundance of Arsenic] which results in increased expression of FGF5 mRNA (PMID 39836092)
- [[sodium arsenite results in increased abundance of Arsenic] co-treated with [manganese chloride results in increased abundance of Manganese]] results in decreased expression of FGF9 mRNA (PMID 39836092)
- [sodium arsenate results in increased abundance of Arsenic] which results in decreased expression of FGFR3 mRNA (PMID 32525701)
- [sodium arsenite results in increased abundance of Arsenic] which results in increased expression of FGFRL1 mRNA (PMID 39836092)
- [sodium arsenate results in increased abundance of Arsenic] which results in increased expression of FGGY mRNA (PMID 32525701)
- [sodium arsenite results in increased abundance of Arsenic] which results in decreased expression of FH mRNA (PMID 39836092)
- [[sodium arsenite results in increased abundance of Arsenic] co-treated with [manganese chloride results in increased abundance of Manganese]] results in decreased expression of FHDC1 mRNA (PMID 39836092)
- [sodium arsenite results in increased abundance of Arsenic] which results in decreased expression of FHDC1 mRNA (PMID 39836092)
- [[sodium arsenite results in increased abundance of Arsenic] co-treated with [manganese chloride results in increased abundance of Manganese]] results in decreased expression of FHL2 mRNA (PMID 39836092)
- [sodium arsenite results in increased abundance of Arsenic] which results in decreased expression of FHL2 mRNA (PMID 39836092)
- [[sodium arsenite results in increased abundance of Arsenic] co-treated with [manganese chloride results in increased abundance of Manganese]] results in increased expression of FHL3 mRNA (PMID 39836092)
- [sodium arsenite results in increased abundance of Arsenic] which results in increased expression of FHL3 mRNA (PMID 39836092)
- [[sodium arsenite results in increased abundance of Arsenic] co-treated with [manganese chloride results in increased abundance of Manganese]] results in decreased expression of FHOD1 mRNA (PMID 39836092)
- [sodium arsenite results in increased abundance of Arsenic] which results in decreased expression of FHOD1 mRNA (PMID 39836092)
- [[sodium arsenite results in increased abundance of Arsenic] co-treated with [manganese chloride results in increased abundance of Manganese]] results in decreased expression of FIBP mRNA (PMID 39836092)
- [sodium arsenite results in increased abundance of Arsenic] which results in decreased expression of FIBP mRNA (PMID 39836092)
